Organism: Nezara viridula (Southern green stink bug) (Cimex viridulus)

Member: Farnesyl pyrophosphate synthase, gene FPPS, UniProt A0A386JVA3, EC 2.5.1.68
  isopentenyl diphosphate + (2E)-geranyl diphosphate = (2Z,6E)-farnesyl diphosphate + diphosphate [RHEA:23300] PMID:30267360
  Cofactors: Mg(2+)
  Evidence for the pathway: experimental (PMID:30267360)
Member: IDS-type sesquiterpene synthase, gene TPS, UniProt A0A386JV86, EC 2.5.1.-
  (2Z,6E)-farnesyl diphosphate = (Z)-alpha-bisabolene + diphosphate [RHEA:68844] PMID:30267360
  Cofactors: Mg(2+)
  Evidence for the pathway: experimental (PMID:30267360)

Pathway: Pheromone biosynthesis in Nezara viridula (Southern green stink bug) (Cimex viridulus).
